A compound

Properties:
- Formula: C27H39NO2
- Exact mass: 409.2981
- Mol weight: 409.60

Pathways:
- Biosynthesis of alkaloids derived from terpenoid and polyketide (map01066)

Classification:
- Phytochemical compounds > Alkaloids > Alkaloids derived by amination reactions > Steroid alkaloids
- Natural toxins > Phytotoxins > Alkaloids > Steroid alkaloids

The compound described above: Veratramine
KEGG compound C10829

Cross-references:
- CAS: 60-70-8
- PubChem: 13012
- KNApSAcK: C00002270
- NIKKAJI: J4.805D
